pathway: Glycine, serine and threonine metabolism

ModelSEED model template for mycobacteria. Each reaction is followed by the functional roles that bring it into a model.

H2O + Glycine + 2 Cytochrome c3+ <=> NH3 + Glyoxalate + 2 Cytochrome c2+ (rxn00267; conditional)
Glyoxalate + L-Serine <=> Glycine + Hydroxypyruvate (rxn00424; conditional)
Pyruvate + L-Serine <=> L-Alanine + Hydroxypyruvate (rxn00422; conditional)
  requires: L-alanine:glyoxylate aminotransferase (EC 2.6.1.44) AND Serine--pyruvate aminotransferase (EC 2.6.1.51)
NAD + Glycerate <=> NADH + H+ + Hydroxypyruvate (rxn01011; conditional)
  requires: Hydroxypyruvate reductase, putative (EC 1.1.1.81) OR Hydroxypyruvate reductase (EC 1.1.1.81) OR glyoxylate reductase (EC 1.1.1.26) OR glycerate dehydrogenase (EC 1.1.1.29) OR hydroxypyruvate reductase (EC 1.1.1.81)
NADP + Glycerate <=> NADPH + H+ + Hydroxypyruvate (rxn01013; conditional)
  requires: Hydroxypyruvate reductase, putative (EC 1.1.1.81) OR Hydroxypyruvate reductase (EC 1.1.1.81) OR glyoxylate reductase (NADP+) (EC 1.1.1.79) OR hydroxypyruvate reductase (EC 1.1.1.81)
H2O + O2 + Glycine => NH3 + H2O2 + Glyoxalate (rxn00269; conditional)
  requires: Glycine oxidase ThiO (EC 1.4.3.19)
2-Oxoglutarate + Glycine <=> L-Glutamate + Glyoxalate (rxn00275; conditional)
L-Glutamate + L-Aspartate4-semialdehyde <=> 2-Oxoglutarate + L-2,4-Diaminobutyrate (rxn04786; conditional)
2-Oxoglutarate + phosphoserine <=> L-Glutamate + 3-Phosphonooxypyruvate (rxn02914; conditional)
  requires: Phosphoserine aminotransferase (EC 2.6.1.52) OR Phosphoserine aminotransferase, putative (EC 2.6.1.52)
NAD + 3-Phosphoglycerate <=> NADH + H+ + 3-Phosphonooxypyruvate (rxn01101; conditional)
  requires: D-3-phosphoglycerate dehydrogenase (EC 1.1.1.95) OR phosphoglycerate dehydrogenase (EC 1.1.1.95)
S-Adenosyl-L-methionine + Glycine <=> S-Adenosyl-homocysteine + H+ + Sarcosine (rxn00270; conditional)
H2O + O2 + Sarcosine => H2O2 + Glycine + Formaldehyde (rxn00433; conditional)
  requires: Sarcosine oxidase beta subunit (EC 1.5.3.1) AND Sarcosine oxidase alpha subunit (EC 1.5.3.1)
Acetyl-CoA + Glycine <=> CoA + L-2-Amino-acetoacetate (rxn00274; conditional)
  requires: 2-amino-3-ketobutyrate coenzyme A ligase (EC 2.3.1.29)
NAD + L-Threonine <=> NADH + H+ + L-2-Amino-acetoacetate (rxn01068; conditional)
  requires: L-threonine 3-dehydrogenase (EC 1.1.1.103)
Glycine + L-Arginine <=> Ornithine + Glycocyamine (rxn00404; conditional)
H2O + phosphoserine => Phosphate + L-Serine (rxn00420; conditional)
  requires: Phosphoserine phosphatase rsbX (EC 3.1.3.3) OR Phosphoserine phosphatase (EC 3.1.3.3)
L-Serine => NH3 + Pyruvate (rxn00165; conditional)
  requires: L-serine dehydratase 1 (EC 4.3.1.17) OR L-serine dehydratase (EC 4.3.1.17) OR (L-serine dehydratase, beta subunit (EC 4.3.1.17) AND L-serine dehydratase, alpha subunit (EC 4.3.1.17))
Glycine + H+ + Succinyl-CoA => CoA + CO2 + 5-Aminolevulinate (rxn00599; conditional)
  requires: 5-aminolevulinate synthase (EC 2.3.1.37)
H2O + Cystathionine => NH3 + L-Cysteine + 2-Oxobutyrate (rxn00742; conditional)
  requires: Cystathionine gamma-lyase (EC 4.4.1.1)
L-Serine + H+ + H2S <=> H2O + L-Cysteine (rxn05909; conditional)
  requires: cystathionine beta-synthase (EC 4.2.1.22)
H2O + L-Cystathionine => NH3 + L-Cysteine + 2-Oxobutyrate (rxn30633; gapfilling)
O2 + Choline => H2O2 + Betaine aldehyde (rxn00752; conditional)
  requires: choline oxidase (EC 1.1.3.17)
H2O + NAD + Betaine aldehyde => NADH + 2 H+ + BET (rxn01867; conditional)
  requires: Betaine aldehyde dehydrogenase (EC 1.2.1.8)
Homocysteine + BET => L-Methionine + Dimethylglycine (rxn02028; conditional)
  requires: Betaine--homocysteine S-methyltransferase (EC 2.1.1.5)
H2O + Creatine <=> Urea + Sarcosine (rxn01142; conditional)
ATP + L-Homoserine <=> ADP + H+ + O-Phospho-L-homoserine (rxn01300; conditional)
  requires: Homoserine kinase (EC 2.7.1.39)
H2O + O-Phospho-L-homoserine => Phosphate + L-Threonine (rxn01069; conditional)
  requires: Threonine synthase (EC 4.2.3.1)
L-Threonine <=> Glycine + Acetaldehyde (rxn00541; conditional)
  requires: Low-specificity L-threonine aldolase (EC 4.1.2.5)
L-Allothreonine <=> Glycine + Acetaldehyde (rxn04142; conditional)
NAD + L-Homoserine <=> NADH + H+ + L-Aspartate4-semialdehyde (rxn01301; conditional)
  requires: Homoserine dehydrogenase (EC 1.1.1.3) OR homoserine dehydrogenase (EC 1.1.1.3)
NADPH + H+ + 4-Phospho-L-aspartate => NADP + Phosphate + L-Aspartate4-semialdehyde (rxn01643; conditional)
  requires: Aspartate-semialdehyde dehydrogenase (EC 1.2.1.11) OR aspartate-semialdehyde dehydrogenase (EC 1.2.1.11)
ATP + L-Aspartate <=> ADP + 4-Phospho-L-aspartate (rxn00337; conditional)
  requires: Aspartokinase (EC 2.7.2.4)
NADP + L-Homoserine <=> NADPH + H+ + L-Aspartate4-semialdehyde (rxn01302; conditional)
  requires: Homoserine dehydrogenase (EC 1.1.1.3) OR homoserine dehydrogenase (EC 1.1.1.3)
H2O + NAD + L-Aspartate4-semialdehyde <=> NADH + L-Aspartate + 2 H+ (rxn16646; gapfilling)
S-Adenosyl-L-methionine + Glycocyamine <=> S-Adenosyl-homocysteine + H+ + Creatine (rxn01373; conditional)
NAD + 1-Aminopropan-2-ol <=> NADH + H+ + Aminoacetone (rxn02667; conditional)
  requires: (R)-aminopropanol dehydrogenase (EC 1.1.1.75)
H2O + O2 + Aminoacetone => NH3 + H2O2 + 2-Oxopropanal (rxn01833; conditional)
  requires: Amiloride-sensitive amine oxidase [copper-containing] precursor (EC 1.4.3.21) OR Monoamine oxidase (1.4.3.4) OR monoamine oxidase (EC 1.4.3.4)
N-gamma-Acetyldiaminobutyrate <=> H2O + Ectoine (rxn04788; conditional)
Acetyl-CoA + L-2,4-Diaminobutyrate <=> CoA + H+ + N-gamma-Acetyldiaminobutyrate (rxn04787; conditional)
NAD + Choline <=> NADH + H+ + Betaine aldehyde (rxn10770; conditional)
  requires: Choline dehydrogenase (EC 1.1.99.1) OR alcohol dehydrogenase (EC 1.1.1.1)
H2O + NADP + Betaine aldehyde => NADPH + 2 H+ + BET (rxn01868; conditional)
  requires: Betaine aldehyde dehydrogenase (EC 1.2.1.8)
NADP + Choline <=> NADPH + H+ + Betaine aldehyde (rxn12191; conditional)
  requires: alcohol dehydrogenase (EC 1.1.1.1)
H2O + O2 + Betaine aldehyde <=> H2O2 + H+ + BET (rxn11743; conditional)
  requires: choline oxidase (EC 1.1.3.17)
H2O + Ectoine => N-alpha-Acetyl-L-2,4-diaminobutyrate (rxn16641; gapfilling)
H2O + N-alpha-Acetyl-L-2,4-diaminobutyrate <=> Acetate + L-2,4-Diaminobutyrate (rxn16642; gapfilling)
H+ + L-2,4-Diaminobutyrate <=> CO2 + 1,3-Propanediamine (rxn07465; conditional)
D-Serine => NH3 + Pyruvate (rxn00166; conditional)
  requires: D-serine dehydratase (EC 4.3.1.18) OR D-serine ammonia-lyase (EC 4.3.1.18)
L-Serine <=> D-Serine (rxn00425; conditional)
D-Serine + D-Arginine => D-Ornithine + D-Lombricine (rxn15372; gapfilling)
ATP + D-Lombricine <=> ADP + H+ + N-Phospho-D-lombricine (rxn02620; conditional)
H2O + Glycine + 5-10-Methylenetetrahydrofolate <=> L-Serine + Tetrahydrofolate (rxn00692; conditional)
  requires: Serine hydroxymethyltransferase (EC 2.1.2.1)
Tetrahydrofolate + S-Aminomethyldihydrolipoylprotein => NH3 + 5-10-Methylenetetrahydrofolate + Dihydrolipolprotein (rxn06600; conditional)
  requires: Glycine cleavage system H protein AND Aminomethyltransferase (glycine cleavage system T protein) (EC 2.1.2.10)
NAD + Dihydrolipolprotein <=> NADH + H+ + Lipoylprotein (rxn06493; conditional)
  requires: Dihydrolipoamide dehydrogenase (EC 1.8.1.4) OR (Glycine dehydrogenase [decarboxylating] (glycine cleavage system P protein) (EC 1.4.4.2) AND Glycine cleavage system H protein) OR (Glycine dehydrogenase [decarboxylating] (glycine cleavage system P2 protein) (EC 1.4.4.2) AND Glycine dehydrogenase [decarboxylating] (glycine cleavage system P1 protein) (EC 1.4.4.2) AND Glycine cleavage system H protein)
Glycine + H+ + Lipoylprotein => CO2 + S-Aminomethyldihydrolipoylprotein (rxn06377; conditional)
  requires: Glycine dehydrogenase [decarboxylating] (glycine cleavage system P protein) (EC 1.4.4.2) OR Glycine dehydrogenase [decarboxylating] (glycine cleavage system P2 protein) (EC 1.4.4.2) OR Glycine dehydrogenase [decarboxylating] (glycine cleavage system P1 protein) (EC 1.4.4.2)
L-Threonine => NH3 + 2-Oxobutyrate (rxn00737; conditional)
  requires: Threonine dehydratase, catabolic (EC 4.3.1.19) OR Threonine dehydratase biosynthetic (EC 4.3.1.19) OR Threonine dehydratase (EC 4.3.1.19) OR L-serine dehydratase 1 (EC 4.3.1.17)
H2O + 3-Phosphoglycerate <=> Phosphate + Glycerate (rxn01099; conditional)
ATP + Glycerate <=> ADP + H+ + 3-Phosphoglycerate (rxn01102; conditional)
  requires: D-glycerate 2-kinase (EC 2.7.1.-) OR Glycerate kinase (EC 2.7.1.31)
2-Phospho-D-glycerate <=> 3-Phosphoglycerate (rxn01106; conditional)
  requires: Phosphoglycerate mutase (EC 5.4.2.1) OR 2,3-bisphosphoglycerate-independent phosphoglycerate mutase (EC 5.4.2.1) OR 2,3-bisphosphoglycerate-independent phosphoglycerate mutase, archaeal type (EC 5.4.2.1)
O2 + 2-Oxoglutarate + Ectoine <=> CO2 + Succinate + 5-Hydroxyectoine (rxn07840; conditional)
ATP + Glycerate <=> ADP + H+ + 2-Phospho-D-glycerate (rxn08647; conditional)
L-Serine + Homocysteine <=> H2O + L-Cystathionine (rxn15167; gapfilling)